Organism: Mus musculus
Assembly: Homotrimer

Components:
Emilin1 (EMILIN-1, UniProt Q99K41), 3 copies

Evidence: biological system reconstruction evidence based on orthology evidence used in manual assertion (ECO:0005544)
References: PMID 22566882, PMID 10821830

Complex: EMILIN-1 complex
Complex Portal accession: CPX-437
Also called: Elastic microfibrillar interface 1 complex

Glycoprotein complex of the C1q/TNF superfamily found in the extracellular matrix (ECM) where it is an important component of the elastic fiber system. It is involved in cell adhesion, migration and proliferation, angiogenesis, blood pressure control and blood coagulation, apoptosis, platelet aggregation and possibly anti-microbial activities. Its function is strongly linked to its ability to bind integrins alpha4-beta1 (CPX-3118) and alpha9-beta1 (CPX-3123) via its gC1q domain.

Properties: The basic functional unit is a homotrimer but these will combine and form supramolecular EMILIN structures of several million Dalton. The gC1q domain is crucial for the trimerisation and multimerisation.

Gene Ontology: EMILIN complex (GO:1990971); positive regulation of platelet aggregation (GO:1901731); positive regulation of defense response to bacterium (GO:1900426); negative regulation of cell migration (GO:0030336); positive regulation of blood coagulation (GO:0030194); regulation of blood pressure (GO:0008217); positive regulation of angiogenesis (GO:0045766); regulation of cell proliferation (GO:0042127); positive regulation of apoptotic process (GO:0043065); integrin binding involved in cell-matrix adhesion (GO:0098640); cell adhesion mediated by integrin (GO:0033627); extracellular matrix structural constituent (GO:0005201); extracellular matrix (GO:0031012)